MNXR179361: ICOSANOYL-COA-SYNTHASE-RXN-(NADP)

Reaction: eicosanoyl-CoA + CO2 + 2 NADP(+) + CoA = octadecanoyl-CoA + malonyl-CoA + 2 NADPH
Not balanced or not checked.
Compounds:
- eicosanoyl-CoA (MNXM1103962; chebi:57380), C41H70N7O17P3S, charge -4, SMILES CCCCCCCCCCCCCCCCCCCC(=O)SCCNC(=O)CCNC(=O)[C@H](O)C(C)(C)COP(=O)([O-])OP(=O)([O-])OC[C@H]1O[C@@H](N2C=NC3=C2N=CN=C3N)[C@H](O)[C@@H]1OP(=O)([O-])[O-]
- CO2 (MNXM13; chebi:16526), CO2, charge 0, SMILES O=C=O
- NADP(+) (MNXM5; chebi:58349), C21H25N7O17P3, charge -3, SMILES NC(=O)C1=CC=C[N+]([C@@H]2O[C@H](COP(=O)([O-])OP(=O)([O-])OC[C@H]3O[C@@H](N4C=NC5=C4N=CN=C5N)[C@H](OP(=O)([O-])[O-])[C@@H]3O)[C@@H](O)[C@H]2O)=C1
- CoA (MNXM727276; chebi:57287), C21H32N7O16P3S, charge -4, SMILES CC(C)(COP(=O)([O-])OP(=O)([O-])OC[C@H]1O[C@@H](N2C=NC3=C2N=CN=C3N)[C@H](O)[C@@H]1OP(=O)([O-])[O-])[C@@H](O)C(=O)NCCC(=O)NCCS
- octadecanoyl-CoA (MNXM1104352; chebi:57394), C39H66N7O17P3S, charge -4, SMILES CCCCCCCCCCCCCCCCCC(=O)SCCNC(=O)CCNC(=O)[C@H](O)C(C)(C)COP(=O)([O-])OP(=O)([O-])OC[C@H]1O[C@@H](N2C=NC3=C2N=CN=C3N)[C@H](O)[C@@H]1OP(=O)([O-])[O-]
- malonyl-CoA (MNXM1106093; chebi:57384), C24H33N7O19P3S, charge -5, SMILES CC(C)(COP(=O)([O-])OP(=O)([O-])OC[C@H]1O[C@@H](N2C=NC3=C2N=CN=C3N)[C@H](O)[C@@H]1OP(=O)([O-])[O-])[C@@H](O)C(=O)NCCC(=O)NCCSC(=O)CC(=O)[O-]
- NADPH (MNXM738702; chebi:57783), C21H26N7O17P3, charge -4, SMILES NC(=O)C1=CN([C@@H]2O[C@H](COP(=O)([O-])OP(=O)([O-])OC[C@H]3O[C@@H](N4C=NC5=C4N=CN=C5N)[C@H](OP(=O)([O-])[O-])[C@@H]3O)[C@@H](O)[C@H]2O)C=CC1

The same reaction in each source database:
- ModelSEED rxn30705 (ICOSANOYL-COA-SYNTHASE-RXN-(NADP); reac_437): 2 NADPH + Malonyl-CoA + strcoa = 2 NADP + CoA + CO2 + Icosanoyl-CoA
